# D-alanine:D-serine ligase (ADP-forming)
KEGG reaction R09595

Equation:
D-Alanine + D-Serine + ATP <=> D-Alanyl-D-serine + ADP + Orthophosphate

Compounds:
* ATP (C00002, C10H16N5O13P3)
* ADP (C00008, C10H15N5O10P2)
* Orthophosphate (C00009, H3PO4)
* D-Alanine (C00133, C3H7NO2)
* D-Serine (C00740, C3H7NO3)
* D-Alanyl-D-serine (C19719, C6H12N2O4)

Substrate-product pairs:
* ATP / ADP (RC00002)
* D-Serine / D-Alanyl-D-serine (RC00064)
* D-Alanine / D-Alanyl-D-serine (RC00141)

Enzymes:
* D-alanine---D-serine ligase (EC 6.3.2.35)
